Organism: Mus musculus
Source: TRRUST v2
Content: regulatory links found by sentence-based text mining and checked by hand

Activated targets (1):
- Fos (Fos proto-oncogene, AP-1 transcription factor subunit): PMID 19329434

Targets, direction not stated (1):
- Socs1 (suppressor of cytokine signaling 1): PMID 22861055

Transcription factor: Ncoa6 (nuclear receptor coactivator 6)
